Organism: Homo sapiens

Ligands in cell-cell communication lists:
CTLA4 (Cytotoxic T-lymphocyte protein 4): listed by Cellinker (via LIANA)

Receptor: FAM200A